WASF2: pathway-derived functional interactions
Reactome functional interaction network. Organism: Homo sapiens.

WASF2 acts on [activation, same complex, shared input] ACTR2, ACTR3, ARPC1B, ARPC2, ARPC3, ARPC4, ARPC5.
WASF2 inhibits (-) [inhibition] DIAPH3.
WASF2 is acted on by [activation, catalysis] ABL1.
WASF2 is acted on by [activation, same complex, shared input] BAIAP2, RAC1.
WASF2 is acted on by [activation, same complex] ABI1, CYFIP2, NCKAP1.
WASF2 is acted on by [catalysis] MAPK1, MAPK3.
WASF2 is functionally linked, without direction, to [same complex, same reaction, shared input] ARPC1A.
WASF2 is functionally linked, without direction, to [same complex, shared input] ACTB, ACTG1, RAC3.
WASF2 is functionally linked, without direction, to [same complex] BRK1, CYFIP1, HEL-S-275, JAK2, NCKAP1L, PIR.
WASF2 is functionally linked, without direction, to [same reaction] NCK1.